Relations of Homo sapiens BAZ1A in PhosphoSitePlus, through Pathway Commons

BAZ1A has its phosphorylation controlled by CHEK1 [PMID 21712546, 21851590, 23186163, 23749302, 23911959, 24719451 and 2 more].